Target: DHRS12
Organism: Homo sapiens
Identifier: A0PJE2
Protein name: Dehydrogenase/reductase SDR family member 12

Regulation collected from pathway and interaction resources:
AR (Androgen receptor) regulates transcription of DHRS12 [HTRIdb; PMID 20610535]
STAT6 (Signal transducer and activator of transcription 6) regulates transcription of DHRS12 [PAZAR; PMID 21828071]

Intercellular roles and location: intracellular